Chloramphenicol Action Pathway (SMP0000729, PW000706)

Organism: Homo sapiens
Category: Metabolite Pathway / Drug Action

Summary
Chloramphenicol, trade names Pentamycetin and Chloromycetin, is a broad spectrum antibiotic originally derived from Streptomyces venezuelae. It inhibits protein synthesis by binding the 50S ribosomal subunit to prevent bacterial growth. Bacterial resistance has occurred through decreased uptake or permeability, ribosomal mutation and inactivation by acetylation. Adverse side effects such as aplastic anemia, bone-marrow suppression or Gray syndrome in neonates and infants have resulted in limited use. However, due to ampicillin-resistance bacterial meningitis there has been a renewed interest in the drug.

Metabolites
Adenosine monophosphate; Adenosine triphosphate; Pyrophosphate

Steps
1. Adenosine triphosphate => Adenosine monophosphate + Pyrophosphate

References
PMID 25739173, PMID 15539072, PMID 6375931